BLM (Homo sapiens): relations recorded in PhosphoSitePlus

BLM has its phosphorylation controlled by ATM [PMID 12034743, 14729972, 16199871, 16880735, 21712546, 25766002 and 2 more]; ATR [PMID 12034743, 14729972, 16199871, 16880735, 21712546, 25766002 and 2 more]; CDK1 [PMID 16880735, 23749302, 24719451, 27251275]; CDK2 [PMID 26028025]; CHEK1 [PMID 19691289, 20068231, 20719863, 21712546, 21851590, 21857030 and 5 more]; CHEK2 [PMID 26028025]; GSK3B [PMID 20068231, 20860994, 21983960, 23186163, 23312004, 24719451 and 3 more]; NEK11 [PMID 20068231, 21712546, 23186163, 24239288, 25159151, 25794620]; TTK [PMID 15302935, 16864798, 18452278, 18669648, 19276368, 19690332 and 7 more].